DasR - Streptomycetaceae
Streptomycetaceae, RegPrecise 3

Biological process: N-acetylglucosamine utilization
Effector: Glucosamine-6-phosphate
Regulator family: GntR/Others
Regulator type: Transcription factor
Regulation mode: repressor
Genomes: Streptomyces coelicolor A3(2) (45 genes); Streptomyces avermitilis MA-4680 (35 genes); Streptomyces griseus subsp. griseus NBRC 13350 (42 genes); Streptomyces scabiei 87.22 (32 genes)
Most common sites: AGTGGACTATACCTGT, ATTGGTCTTGACCAAG, TATGGTCCAGACCTTT, AGAGGTCTAGTCCACT, AGTGGACTAGACCTCT, AATGGTGTAGACCAGT

Regulated gene orthologs, most conserved first:
- chiC (Chitinase (EC 3.2.1.14)): 4 of 4 genomes (SCO5376, SAV_2878, SGR_2160, SCAB_28731)
- pdtaS (Signal transduction histidine kinase, subgroup 2): 4 of 4 genomes (SCO5239, SAV_3017, SGR_2275, SCAB_30141)
- SCO4286 (Putative sugar ABC transporter, solute-binding protein): 4 of 4 genomes (SCO4286, SAV_3939, SGR_4057, SCAB_50351)
- nagF (PTS system N-acetylglucosamine-specific EIIB component): 4 of 4 genomes (SCO2905, SAV_5169, SGR_4637, SCAB_56721)
- chb (Chitin binding protein): 4 of 4 genomes (SCO2833, SAV_5223, SGR_4707, SCAB_57371)
- nagB (Glucosamine-6-phosphate deaminase (EC 3.5.99.6)): 4 of 4 genomes (SCO5236, SAV_3018, SGR_2277, SCAB_30151)
- SCO2946 (Sugar ABC transporter, sugar-binding protein): 4 of 4 genomes (SCO2946, SAV_5131, SGR_4588, SCAB_55981)
- SCO2945 (Sugar ABC transporter, permease protein 1): 4 of 4 genomes (SCO2945, SAV_5132, SGR_4589, SCAB_55991)
- SCO2944 (Sugar ABC transporter, permease protein 2): 4 of 4 genomes (SCO2944, SAV_5133, SGR_4590, SCAB_56001)
- hex2 (Beta-hexosaminidase (EC 3.2.1.52)): 4 of 4 genomes (SCO2943, SAV_5134, SGR_4591, SCAB_56011)
- chiA (Chitinase (EC 3.2.1.14)): 4 of 4 genomes (SCO5673, SAV_2585, SGR_1831, SCAB_33851)
- SCO4240 (Putative sugar ABC transporter, ATP-binding subunit): 4 of 4 genomes (SCO4240, SAV_3962, SGR_4024, SCAB_50161)
- nagK (N-acetylglucosamine kinase, ROK family (EC 2.7.1.59)): 4 of 4 genomes (SCO4285, SAV_3940, SGR_4056, SCAB_50341)
- nagA (N-acetylglucosamine-6-phosphate deacetylase (EC 3.5.1.25)): 4 of 4 genomes (SCO4284, SAV_3941, SGR_4055, SCAB_50331)
- pfk (Predicted 6-phosphofructokinase (EC 2.7.1.11)): 4 of 4 genomes (SCO4283, SAV_3942, SGR_4054, SCAB_50321)
- ptsH (Phosphocarrier protein of PTS system): 4 of 4 genomes (SCO5841, SAV_2418, SGR_1684, SCAB_24231)
- SCO7069 (Putative sugar hydrolase): 4 of 4 genomes (SCO7069, SAV_1289, SGR_1301, SCAB_83771)
- SCO6005 (Sugar ABC transporter sugar-binding protein): 4 of 4 genomes (SCO6005, SAV_2251, SGR_1502, SCAB_21061)
- SCO6006 (Sugar ABC transport system, permease protein): 4 of 4 genomes (SCO6006, SAV_2250, SGR_1501, SCAB_21051)
- SCO6007 (Sugar ABC transporter, permease protein 2): 4 of 4 genomes (SCO6007, SAV_2249, SGR_1500, SCAB_21041)
- dasR (Transcriptional regulator of N-Acetylglucosamine utilization, GntR family): 4 of 4 genomes (SCO5231, SAV_3023, SGR_2282, SCAB_30201)
- SCO1262 (Transcriptional regulator, GntR family): 4 of 4 genomes (SCO1262, SAV_7069, SGR_6265, SCAB_78011)
- chiE (Chitinase (EC 3.2.1.14)): 4 of 4 genomes (SCO1429, SAV_6918, SGR_6104, SCAB_75761)
- nagE2 (PTS system, N-acetylglucosamine-specific IIB component (EC 2.7.1.69) / PTS system, N-acetylglucosamine-specific IIC component (EC 2.7.1.69)): 4 of 4 genomes (SCO2907, SAV_5167, SGR_4635, SCAB_56581)
- dasA (Putative sugar ABC transporter sugar binding protein): 4 of 4 genomes (SCO5232, SAV_3022, SGR_2281, SCAB_30191)
- dasB (Putative sugar ABC transporter permease protein 1): 4 of 4 genomes (SCO5233, SAV_3021, SGR_2280, SCAB_30181)
- dasC (Putative sugar ABC transporter permease protein 2): 4 of 4 genomes (SCO5234, SAV_3020, SGR_2279, SCAB_30171)
- hex (Beta-hexosaminidase (EC 3.2.1.52)): 4 of 4 genomes (SCO5235, SAV_3019, SGR_2278, SCAB_30161)
- chiF (Chitinase( EC:3.2.1.14 )): 3 of 4 genomes (SCO7263, SGR_3401, SCAB_85231)
- chiB (Chitinase (EC 3.2.1.14)): 3 of 4 genomes (SCO2503, SAV_5636, SGR_6727)
- SCO0914 (Sugar ABC transporter, substrate-binding protein): 3 of 4 genomes (SCO0914, SAV_7329, SGR_701)
- hex3 (Beta-hexosaminidase (EC 3.2.1.52)): 3 of 4 genomes (SCO2786, SAV_5268, SCAB_57911)
- nagE (PTS system, N-acetylglucosamine-specific IIB component (EC 2.7.1.69) / PTS system, N-acetylglucosamine-specific IIC component (EC 2.7.1.69)): 3 of 4 genomes (SCO2906, SAV_5168, SGR_4636)
- chiD (Chitodextrinase precursor (EC 3.2.1.14)): 2 of 4 genomes (SCO1444, SGR_6088)
- chb2 (Chitin binding protein): 2 of 4 genomes (SCO0481, SGR_6855)
- ptsA (PTS system, N-acetylglucosamine-specific IIA component (EC 2.7.1.69)): 2 of 4 genomes (SCO1390, SCAB_76211)
- ptsP (Phosphoenolpyruvate-protein phosphotransferase of PTS system (EC 2.7.3.9)): 2 of 4 genomes (SCO1391, SCAB_76201)
- chiA1 (chitinase A): 2 of 4 genomes (SAV_3258, SGR_2533)
- lamA2 (glucan endo-1,3-beta-D-glucosidase/licheninase): 2 of 4 genomes (SAV_7442, SGR_6489)
- SCO6012 (putative secreted chitinase): 1 of 4 genomes (SCO6012)
- chb3 (Chitin binding protein): 1 of 4 genomes (SCO7225)
- hex4 (Beta-hexosaminidase (EC 3.2.1.52)): 1 of 4 genomes (SCO6032)
- chiA3 (Chitinase (EC 3.2.1.14)): 1 of 4 genomes (SCO5954)
- hex5 (Beta-hexosaminidase (EC 3.2.1.52)): 1 of 4 genomes (SCO6300)
- chiA4 (chitinase A): 1 of 4 genomes (SAV_1751)
- nagB2 (Glucosamine-6-phosphate deaminase [isomerizing], alternative (EC 3.5.99.6)): 1 of 4 genomes (SGR_2276)
- chiA2 (putative chitinase): 1 of 4 genomes (SGR_2458)
